Transcriptional activation by Nfe2l2 in response to phytochemicals
Organism: Mus musculus. WikiPathways WP1245.
This pathway was inferred from Homo sapiens pathway WP3(r29720)] with a 94% conversion rate.
Classified as: nuclear factor, erythroid 2 like 2 signaling pathway

Based on Surh, 2003, figure 4.

Steps of the pathway (the order is not curated; it follows the arrows of the diagram):
1. Pik3ca -> Nfe2l2
2. Pik3ca -> Cebpb
3. Nfe2l2 -> Nfe2l2 (stimulated by 6-HITC; dashed line)
4. Cebpb -> Cebpb (dashed line)
5. Aimp2 -> Nfe2l2
6. Prkca -> Nfe2l2
7. Mapk8 -> Nfe2l2
8. Ephb2 -> Nfe2l2
9. Curcumin -| Nfe2l2:Keap1 complex
10. Nfe2l2:Keap1 complex -> Keap1 (dashed line)
11. Nfe2l2:Keap1 complex -> Nfe2l2 (dashed line)
12. Caffeic acid phenethyl ester -| Nfe2l2:Keap1 complex
13. Sulforaphane -| Nfe2l2:Keap1 complex
14. S-P; T-P (Nfe2l2:Maf complex) -> Gsta2
15. S-P; T-P (Nfe2l2:Maf complex) -> Nqo1
16. S-P; T-P (Nfe2l2:Maf complex) -> Gclc
17. S-P; T-P (Nfe2l2:Maf complex) -> Gclm
18. S-P; T-P (Nfe2l2:Maf complex) -> Hmox1

Gene products (14): Prkca, Mapk8, Aimp2, Cebpb, Nfe2l2, Keap1, Gclc, Hmox1, Maf, Ephb2, Pik3ca, Gsta2, Nqo1, Gclm

Small molecules: Sulforaphane, 6-HITC, Caffeic acid phenethyl ester, Curcumin

Diagram labels: Nucleus; CCAAT/XRE; ARE
Notes on components:
- 6-HITC: Full name: 6-(Methylsulfinyl)hexylisothiocyanate, or Japanese horseradish wasabi
References:
- Surh YJ (2003) Cancer chemoprevention with dietary phytochemicals. Nat Rev Cancer. PMID 14570043